Pathway figure: Klotho Modulates Pro-Fibrotic Activities in Human Atrial Fibroblasts through Inhibition of Phospholipase C Signaling and Suppression of Store-Operated Calcium Entry
Paper: Klotho Modulates Pro-Fibrotic Activities in Human Atrial Fibroblasts through Inhibition of Phospholipase C Signaling and Suppression of Store-Operated Calcium Entry. Yuan Hung, et al. Biomedicines. 2022 Jul;10(7):1574. PMC9312905, F7
Automatic matches of the figure's words to Homo sapiens gene names (unchecked): STIM1, TG, TRPC6
Automatic matches of the figure's words to Mus musculus gene names (unchecked): Stim1, Tg, Trpc6

Caption: Proposed mechanism of action of Klotho in the modulation of ion channels and intracellular calcium handling in human atrial fibroblasts. Klotho inhibits the activation of the PLC-IP3signaling and suppresses thapsigargin-induced ER Ca2+ release, and subsequently attenuates SOCE by inhibition of TRPC6 currents. In addition, Klotho may also inhibit the PLC-DAG pathway and negatively modulate the inward currents of TRPC6. PIP2, phosphatidylinositol biphosphate; PLC, phospholipase C; DAG, diacylglycerol; IP3, inositol 1,4,5-triphosphate; IP3R, IP3 receptor; ER, endoplasmic reticulum; STIM1, stromal interaction molecule 1; SERCA, sarcoendoplasmic reticulum calcium transport ATPase; TG, thapsigargin.
